Automatic matches of the figure's words to Homo sapiens gene names (unchecked): IGBP1, IGF1R, IRS1, CDK6, CDK4, GSK3B, BID, SKP2, MDM2, BAD

Caption: Lycopene induces cell-cycle arrest and apoptosis. Growth factors, such as PDGF and IGF, enhance cell survival by protecting cells from apoptosis. Lycopene blocks cell-cycle progression from G1 to S phase, predominantly by reducing the levels of cyc D and E and subsequently inactivating CDK4 and 2 and reducing the phosphorylation of Rb. Furthermore, lycopene increases the levels of the CDK inhibitors p21 and p27 and the tumour suppressor p53 and reduces levels of SKP2 (leaf panel). Lycopene promotes apoptosis by decreasing Bcl-2, BclXL and survivin expression, increasing the levels of the proapoptotic proteins Bax, Bad, Bim, and Fas ligand, and activating caspases 8, 9, and 3 (right panel). Lycopene can also block growth factor-mediated antiapoptotic signals by directly inhibiting the binding of growth factors to their receptors or by inhibiting the downstream PI3K-AKT pathway. Lycopene can elicit AKT-induced cell-cycle arrest and apoptosis through the phosphorylation and inactivation of GSK3β, p21, p27, Bad, and caspase 9, as well as the inactivation of p53 via Mdm2.
Paper: Multiple Molecular and Cellular Mechanisms of Action of Lycopene in Cancer Inhibition. Cristina Trejo-Solís, et al. Evid Based Complement Alternat Med. 2013;2013:705121. PMC3736525, Figure 3
Pathway figure: Lycopene induces cell-cycle arrest and apoptosis
